2,3-diethyl-4,5-dipropyl-6-phenylpyridine-3-thiocarboxylate-5-carboxylate
organism not stated, Comparative Toxicogenomics Database, MeSH C419146

Interactions in context:
- 2,3-diethyl-4,5-dipropyl-6-phenylpyridine-3-thiocarboxylate-5-carboxylate binds to and results in decreased activity of ADORA3 protein (PMID 10854059, 11911839)
